# nicotinate dehydrogenase small FeS subunit
KEGG ortholog K20446
Symbol: ndhS
EC: 1.17.1.5

[Reactions catalysed]
Nicotinate + NADP+ + H2O <=> 6-Hydroxynicotinate + NADPH + H+ (R01720)

[Pathways]
Nicotinate and nicotinamide metabolism (map00760)
Metabolic pathways (map01100)
Microbial metabolism in diverse environments (map01120)

[Functional classification]
Enzymes > 1. Oxidoreductases > 1.17  Acting on CH or CH2 groups > 1.17.1  With NAD+ or NADP+ as acceptor > 1.17.1.5  nicotinate dehydrogenase

[Cross-references]
COG: COG2080
GO: 0050138

[References]
Alhapel A et al. Molecular and functional analysis of nicotinate catabolism in Eubacterium barkeri. Proc Natl Acad Sci U S A 103:12341-6 (2006) doi:10.1073/pnas.0601635103
